Organism: Bos taurus
Type: enzyme
General function: Involved in nucleic acid binding

## Associated metabolites
trans-Aconitic acid; Zinc

Protein: ZNF774 protein (gene ZNF774, UniProt A6QNQ4, BMDBP01686)